Pathway figure: Model of the role of MmpL8 in the SL-1 biosynthetic pathway
Paper: MmpL8 is required for sulfolipid-1 biosynthesis and Mycobacterium tuberculosis virulence. Scott E. Converse, et al. Proc Natl Acad Sci U S A. 2003 May 13;100(10):6121-6126. PMC156336, F6

Caption: Model of the role of MmpL8 in the SL-1 biosynthetic pathway. See Discussion for details of the model. HPA, hydroxyphthioceranic acid; ML, mycolate layer; AG, arabinogalactan layer; PG, peptidoglycan layer; CM, cytoplasmic membrane.
